Reaction: diphosphate + (+)-valencene = (2E,6E)-farnesyl diphosphate
Mass and charge balanced.
Compounds:
- diphosphate (MNXM11; chebi:33019), HO7P2, charge -3, SMILES [H]OP(=O)([O-])OP(=O)([O-])[O-]
- (+)-valencene (MNXM3730; chebi:61700), C15H24, charge 0, SMILES C=C(C)[C@@H]1CCC2=CCC[C@@H](C)[C@]2(C)C1
- (2E,6E)-farnesyl diphosphate (MNXM1363833; chebi:175763), C15H25O7P2, charge -3, SMILES CC(C)=CCC/C(C)=C/CC/C(C)=C/COP(=O)([O-])OP(=O)([O-])[O-]

The same reaction in each source database:
- KEGG: trans,trans-Farnesyl diphosphate <=> (+)-Valencene + Diphosphate
- MetaCyc: (2E,6E)-farnesyl diphosphate => (+)-valencene + diphosphate
- Rhea: (2E,6E)-farnesyl diphosphate = (+)-valencene + diphosphate
- ModelSEED: Farnesyldiphosphate = PPi + H+ + (+)-Valencene

Names: trans,trans-farnesyl-diphosphate diphosphate-lyase [cyclizing, (+)-valencene-forming]; (2E,6E)-farnesyl-diphosphate diphosphate-lyase [cyclizing, (+)-valencene-forming]; trans,trans-farnesyl-diphosphate diphosphate-lyase [cyclizing, (+)-Valencene-forming]; (2E,6E)-farnesyl-diphosphate diphosphate-lyase (valencene-forming); (2E,6E)-farnesyl-diphosphate diphosphate-lyase [cyclizing, (+)-Valencene-forming]; (2E,6E)-farnesyl-diphosphate diphosphate-lyase [cyclizing,(+)-Valencene-forming]; R08691; trans,trans-farnesyl-diphosphate diphosphate-lyase [cyclizing,(+)-Valencene-forming]; valencene synthase
EC numbers: 4.2.3.73 (valencene synthase)
Source identifiers: KEGG R08691, MetaCyc RXN-8608, Rhea 29511, ModelSEED rxn14163
MetaNetX MNXR112207
